Type: protein
Organism: Homo sapiens

Curated causal relations that act on it:
CCL2 (C-C motif chemokine 2) up-regulates the activity of [this protein] by binding.
  Evidence (PMID 20219869; Homo sapiens): The investigators showed that myoblasts constitutively express receptors for CCL2 ([this protein]), CCL3 (CCR1 and CCR5), and CCL4 (CCR5), and that stimulation with either CCL2 or CCL4 was sufficient to promote myoblast proliferation.

CCL3 (C-C motif chemokine 3) up-regulates the activity of [this protein] by binding.
  Evidence (PMID 15075201; Mus musculus): The purpose of this study was to determine whether certain chemokines, which are highly expressed in injured skeletal muscle, are involved in the repair and functional recovery of the muscle after traumatic injury. In wild-type control mice, mRNA transcripts of macrophage inflammatory protein (MIP)-1α, MIP-1β, and monocyte chemoattractant protein (MCP)-1 as well as their major receptors, CCR5 and [this protein], increased after freeze injury and gradu- ally returned to control (uninjured) levels by 14 days.

JAK2 (Tyrosine-protein kinase JAK2) up-regulates the activity of [this protein] by phosphorylation at Tyr139 (ILLTIDRyLAIVHAV).
  Evidence (PMID 9670957; Homo sapiens): JAK2 phosphorylates [this protein] at the Tyr139 position and promotes JAK2/STAT3 complex association to the receptor.

Regulated entity: CCR2
Identifier: P41597
Protein name: C-C chemokine receptor type 2